Reaction class: C1b-C2a:S4a-*:C1c-C2c; C1c-C2c:*-*:C1b+C6a+O2b-C2a+C6a+O2b
KEGG reaction class RC01799 (atom-type changes at the reaction centre, the different atoms and the matched atoms)

Substrate-product pairs:
  Phosphoenolpyruvate / (2R)-O-Phospho-3-sulfolactate

Reactions:
  (2R)-O-Phospho-3-sulfolactate <=> Sulfite + Phosphoenolpyruvate (R07476)

Pathways:
  Methane metabolism (rn00680)
  Metabolic pathways (rn01100)
  Microbial metabolism in diverse environments (rn01120)
  Biosynthesis of cofactors (rn01240)

Orthologs:
  phosphosulfolactate synthase [EC:4.4.1.19] (K08097)
